SH2D2A: pathway-derived functional interactions
Reactome functional interaction network. Organism: Homo sapiens.

SH2D2A is acted on by [activation, same complex, shared input] SRC.
SH2D2A is acted on by [catalysis, same complex, shared input] KDR.
SH2D2A is acted on by [expression control] HNF4A, HNF4G.
SH2D2A is functionally linked, without direction, to [same complex, shared input] AXL, PIK3CA, PIK3CB, PIK3R1, PIK3R2, VEGFA.
SH2D2A is functionally linked, without direction, to [same complex] MAP3K2.